Relations of Homo sapiens ACTR6 in Comparative Toxicogenomics Database, through Pathway Commons
Gene-to-gene relations here were derived automatically, often by joining two papers through a shared chemical. They need not mean that one gene acts on the other.

ACTR6 has its expression controlled by INS [PMID 28628672].
ACTR6 has its state changed by AQP7 [PMID 11972053, 32406909]; AQP9 [PMID 11972053, 19341753, 32406909]; AS3MT [PMID 28537708, 32406909]; CTSL [PMID 23968587, 32406909]; GSTO1 [PMID 16930657, 32406909]; PNP [PMID 12928150, 19248796, 32406909]; SLCO1B1 [PMID 16479312, 32406909].
ACTR6 is affected by 2-methylcholine [PMID 21179406]; 3-isobutyl-1-methyl-7H-xanthine [PMID 28628672]; 4,4'-sulfonyldiphenol [PMID 31601247]; Lactic Acid [PMID 30851411]; Resveratrol [PMID 23557933]; aflatoxin B1 [PMID 27153756]; aflatoxin M1 [PMID 30928695]; all-trans-retinoic acid [PMID 33167477]; arsenite(3-) [PMID 32406909]; bisphenol A [PMID 31601247]; bisphenol F [PMID 28628672]; cadmium atom [PMID 35301059]; cadmium dichloride [PMID 26472689]; cobalt dichloride [PMID 19376846]; dexamethasone [PMID 28628672]; dicrotophos [PMID 28302478]; hydrogen peroxide [PMID 20044591]; indometacin [PMID 28628672]; ivermectin [PMID 32959892]; perfluorooctane-1-sulfonic acid [PMID 27153767]; quercetin [PMID 21632981]; temozolomide [PMID 31758290]; valproic acid [PMID 22083351, 29154799].
ACTR6 is in a complex with G3BP1.